Subunit: MRPS11
Organism: Homo sapiens

Complexes listed under this subunit:
- MRPS12, MRPS14, DAP3, MRPS22, MRPS25, MRPS10, MRPS35, MRPS5, MRPS11, MRPS15, MRPS21, MRPS34, MRPS6, MRPS9, MRPS27, MRPS31, MRPS24, PTCD3, MRPS26, AURKAIP1, MRPS33, MRPS28, MRPS17, MRPS7, MRPS2, MRPS16, MRPS18C, MRPS23, MRPS18B [PDB; PDB:8qrk]
- MRPS12, MRPS14, DAP3, MRPS22, MRPS25, MRPS10, MRPS35, MRPS5, MRPS11, MRPS15, MRPS21, MRPS34, MRPS6, MRPS9, RBFA, MRPS27, MRPS31, MRPS24, PTCD3, MRPS26, AURKAIP1, MRPS33, MRPS28, MRPS17, MRPS7, MRPS2, MRPS16, MRPS18C, MRPS23, MRPS18B [PDB; PDB:7po0]
- METTL15, MRPS12, MRPS14, DAP3, MRPS22, MRPS25, MRPS10, MRPS35, MRPS5, MRPS11, MRPS15, MRPS21, MRPS34, MRPS6, MRPS9, MRPS27, MRPS31, MRPS24, PTCD3, MRPS26, AURKAIP1, MRPS33, MRPS28, MRPS17, MRPS7, MRPS2, MRPS16, MRPS18C, MRPS23, MRPS18B [PDB; PDB:8qrl]
- MRPS12, MRPS14, DAP3, MRPS22, MRPS25, MRPS10, MRPS35, MRPS5, MRPS11, MRPS15, MRPS21, MRPS34, MRPS6, MRPS9, RBFA, NOA1, TFB1M, MRPS27, MRPS31, MRPS24, PTCD3, MRPS26, MRPS33, MRPS28, MRPS17, MRPS7, MRPS2, MRPS16, MRPS18C, MRPS23, MRPS18B [PDB; PDB:9g5b]
- MRPS12, MRPS14, DAP3, MRPS22, MRPS25, MRPS10, MRPS35, MRPS5, MRPS11, MRPS15, MRPS21, MRPS34, MRPS6, MRPS9, RBFA, MRPS27, MRPS31, MRPS24, PTCD3, MRPS26, METTL17, AURKAIP1, MRPS33, MRPS28, MRPS17, MRPS7, MRPS2, MRPS16, MRPS18C, MRPS23, MRPS18B [PDB; PDB:8cst]
- MRPS12, MRPS14, DAP3, MRPS22, MRPS25, MRPS10, MRPS35, MRPS5, MRPS11, MRPS15, MRPS21, MRPS34, MRPS6, MRPS9, MCAT, RBFA, MRPS27, MRPS31, MRPS24, PTCD3, MRPS26, METTL17, AURKAIP1, MRPS33, MRPS28, MRPS17, MRPS7, MRPS2, MRPS16, MRPS18C, MRPS23, MRPS18B [PDB; PDB:8css]
- MRPS12, MRPS14, DAP3, MRPS22, MRPS25, MRPS10, MRPS35, MRPS5, MRPS11, MRPS15, MRPS21, MRPS34, MRPS6, MRPS9, RBFA, TFB1M, MRPS27, MRPS31, MRPS24, PTCD3, MRPS26, METTL17, AURKAIP1, MRPS33, MRPS28, MRPS17, MRPS7, MRPS2, MRPS16, MRPS18C, MRPS23, MRPS18B [PDB; PDB:8csu]
- MRPS12, MRPS14, MTIF2, DAP3, MRPL12, MRPS22, MRPS25, MRPS10, MRPS35, MRPS5, MRPS11, MRPS15, MRPS21, MRPS34, MRPS6, MRPS9, MRPS27, MRPS31, CHCHD1, MRPS24, PTCD3, MRPS26, AURKAIP1, MRPS33, MRPS28, MRPS17, MRPS7, MRPS2, MRPS16, MRPS18C, MRPS23, MRPS18B [PDB; PDB:7po2]
- MRPS12, MRPS14, DAP3, MRPS22, MRPS25, MRPS10, MRPS35, MRPS5, MRPS11, MRPS15, MRPS21, MRPS34, MRPS6, MRPS9, MCAT, RBFA, TFB1M, MRPS27, MRPS31, MRPS24, PTCD3, MRPS26, METTL17, AURKAIP1, MRPS33, MRPS28, MRPS17, MRPS7, MRPS2, MRPS16, MRPS18C, MRPS23, MRPS18B [PDB; PDB:8csr]
- MRPS12, MRPS14, MTRF1, MRPL19, DAP3, MRPS22, MRPS25, MRPS10, MRPS35, MRPS5, MRPS11, MRPS15, MRPS21, MRPS34, MRPS6, MRPS9, MRPL55, MRPS27, MRPS31, CHCHD1, MRPS24, PTCD3, MRPS26, AURKAIP1, MRPS33, MRPS28, MRPS17, MRPS7, MRPS2, MRPS16, MRPS18C, MRPS23, MRPS18B [PDB; PDB:8ois]
- MRPS12, MRPS14, MTIF2, DAP3, MRPS22, MRPS25, MRPS10, MRPS35, MRPS5, MRPS11, MRPS15, MRPS21, MRPS34, MRPS6, MRPS9, MRPS27, MRPS31, CHCHD1, MRPS24, PTCD3, MRPS26, MTIF3, AURKAIP1, MRPS33, MRPS28, MRPS17, MRPS7, MRPS2, MRPS16, MRPS18C, MRPS23, MRPS18B [PDB; PDB:9hfn, PDB:6rw5]
- MRPS12, MRPS14, MTIF2, DAP3, MRPS22, MRPS25, MRPS10, MRPS35, MRPS5, MRPS11, MRPS15, MRPS21, MRPS34, MRPS6, MRPS9, MRPS27, MRPS31, CHCHD1, MRPS24, PTCD3, MRPS26, AURKAIP1, MRPS33, MRPS28, MRPS17, MRPS7, MRPS2, MRPS16, MRPS18C, MRPS23, MRPS18B [PDB; PDB:9hfo, PDB:8qrn, PDB:9g5e]
- MRPS12, MRPS14, DAP3, MRPS22, MRPS25, MRPS10, MRPS35, MRPS5, MRPS11, MRPS15, MRPS21, MRPS34, MRPS6, MRPS9, MRPS27, MRPS31, CHCHD1, MRPS24, PTCD3, MRPS26, MTIF3, AURKAIP1, MRPS33, MRPS28, MRPS17, MRPS7, MRPS2, MRPS16, MRPS18C, MRPS23, MRPS18B [PDB; PDB:6rw4, PDB:9hfm, PDB:8qrm, PDB:7p2e]
- METTL15, MRPS12, MRPS14, DAP3, MRPS22, MRPS25, MRPS10, MRPS35, MRPS5, MRPS11, MRPS15, MRPS21, MRPS34, MRPS6, MRPS9, RBFA, MRPS27, MRPS31, MRPS24, PTCD3, MRPS26, AURKAIP1, MRPS33, MRPS28, MRPS17, MRPS7, MRPS2, MRPS16, MRPS18C, MRPS23, MRPS18B [PDB; PDB:7pny, PDB:9g5d, PDB:7pnz, PDB:7pnx, PDB:9g5c]
- 28S mitochondrial small ribosomal subunit: MRPS12, MRPS14, DAP3, MRPS22, MRPS25, MRPS10, MRPS35, MRPS5, MRPS11, MRPS15, MRPS21, MRPS34, MRPS6, MRPS9, MRPS27, MRPS31, CHCHD1, MRPS24, PTCD3, MRPS26, AURKAIP1, MRPS33, MRPS28, MRPS17, MRPS7, MRPS2, MRPS16, MRPS18C, MRPS23, MRPS18B [ComplexPortal, PDB, SIGNOR; PMID 27023846, 25838379, 14755292, 26789594; PDB:7po1, PDB:7po3]